A compound

## Properties
  Formula: C6H8O5
  Exact mass: 160.0372
  Mol weight: 160.1247

## Reactions
  Levoglucosan + NAD+ <=> this compound + NADH + H+ (R12713, EC 1.1.1.425)

The compound described above: 3-Dehydrolevoglucosan
KEGG compound C22351

## Cross-references
  ChEBI: 144894
